Reaction: N-Citryl-spermidine + Spermidine + ATP <=> N8,N'8-Citryl-bis(spermidine) + AMP + Diphosphate
KEGG reaction R12598

Equation:
N-Citryl-spermidine + Spermidine + ATP <=> N8,N'8-Citryl-bis(spermidine) + AMP + Diphosphate

Compounds:
- ATP (C00002, C10H16N5O13P3)
- Diphosphate (C00013, H4P2O7)
- AMP (C00020, C10H14N5O7P)
- Spermidine (C00315, C7H19N3)
- N-Citryl-spermidine (C20885, C13H25N3O6)
- N8,N'8-Citryl-bis(spermidine) (C22004, C20H42N6O5)

Pathways:
- Biosynthesis of siderophore group nonribosomal peptides (map01053)

Enzymes:
- (EC 6.3.2.-)

Orthologs:
- 3,4-dihydroxybenzoyl-citryl-spermidine/N-citryl-spermidine--spermidine ligase (asbB, K24109)

Cross-references:
- RHEA: 63815

References:
- Oves-Costales D et al. Petrobactin biosynthesis: AsbB catalyzes condensation of spermidine with N8-citryl-spermidine and its N1-(3,4-dihydroxybenzoyl) derivative. Chem Commun (Camb) 4034-6 (2008) PMID:18758617
